BBS9: pathway-derived functional interactions
Reactome functional interaction network. Organism: Homo sapiens.

- BBS9 inhibits (-) [inhibition, same complex, shared input] ARL6, SSTR3.
- BBS9 is acted on by [activation] BBS10, BBS12, CCT2, CCT3, CCT4, CCT5, CCT8, MKKS, TCP1.
- BBS9 is functionally linked, without direction, to [same complex, same reaction, shared input] LZTFL1.
- BBS9 is functionally linked, without direction, to [same complex, shared input] BBIP1, BBS1, BBS2, BBS4, BBS5, BBS7, RAB3IP, TTC8.